ZNF682
Organism: Homo sapiens
Identifier: O95780
Protein name: Zinc finger protein 682

Regulation collected from pathway and interaction resources:
E2F4 (Transcription factor E2F4) regulates transcription of ZNF682 [HTRIdb; PMID 17531812]

Intercellular roles and location: intracellular